A KEGG ortholog group

## Functional classification
- KEGG Orthology (KO) > Not Included in Pathway or Brite > Unclassified: signaling and cellular processes > Cell growth

This ortholog is sporulation inhibitor KapD.
KEGG ortholog K06348
Symbol: kapD

## Genes in model organisms
- Bacillus subtilis subsp. subtilis 168: kapD

## Cross-references
- COG: COG5018
